# Melevodopa (INN)
KEGG drug D07304

[Properties]
* Formula: C10H13NO4
* Exact mass: 211.0845
* Mol weight: 211.21

[Efficacy]
* Antiparkinsonian

[Classification]
* Anatomical Therapeutic Chemical (ATC) classification > N NERVOUS SYSTEM > N04 ANTI-PARKINSON DRUGS > N04B DOPAMINERGIC AGENTS > N04BA Dopa and dopa derivatives > N04BA04 Melevodopa
* Prodrugs [br08324.html]

[Comment]
* Active form of prodrug: Levodopa
* ATC code: N04BA04

[Cross-references]
* CAS: 7101-51-1
* PubChem: 51091641
* LigandBox: D07304
* NIKKAJI: J33.787K
